Relations of Homo sapiens SWT1 in Comparative Toxicogenomics Database, through Pathway Commons

SWT1 is affected by (-)-epigallocatechin 3-gallate [PMID 22079256]; 17beta-estradiol [PMID 31614463, 32622090]; 17beta-hydroxy-5alpha-androstan-3-one [PMID 29581250]; 5-aza-2'-deoxycytidine [PMID 23300844]; Arsenic [PMID 25304211]; acrolein [PMID 32699268]; aflatoxin B1 [PMID 27153756]; alpha-pinene [PMID 32699268]; antimycin A [PMID 33770205]; aristolochic acid A [PMID 33212167]; bisphenol A [PMID 31601247]; cadmium dichloride [PMID 26472689]; cisplatin [PMID 23300844]; copper(II) sulfate [PMID 19549813]; cyclosporin A [PMID 20106945, 25562108, 27989131]; doxorubicin [PMID 29803840]; ozone [PMID 32699268]; perfluorooctane-1-sulfonic acid [PMID 27153767]; phenethyl isothiocyanate [PMID 26678675]; potassium chromate [PMID 22079256]; sodium arsenite [PMID 28595984, 34032870]; sulforaphane [PMID 31838189]; tacedinaline [PMID 33770205]; thapsigargin [PMID 33770205]; trichostatin A [PMID 28542535].
SWT1 is affected by urethane [PMID 28818685]; volatile organic compound [PMID 32699268].